Live to die another way: modes of programmed cell death and the signals emanating from dying cells
Live to die another way: modes of programmed cell death and the signals emanating from dying cells. Yaron Fuchs, et al. Nat Rev Mol Cell Biol. ;16(6):329-344. PMC4511109, Figure 3

A. TNF ligation results in recruitment of RIPK1, TRADD, cIAP1 and cIAP2, and TRAF2 and TRAF5 to the TNFR1 to form complex I. cIAP1 and cIAP2 mediate Lys63-linked ubiquitylation of RIPK1, enabling docking of TAK1 (transforming-growth-factor-β-activated-kinase-1) and its binding partners TAB2 and TAB3. The signal is then perpetuated to IKK ((IκBα (inhibitor of kappa B) kinase)), which degrades IκBα, the cytoplasmic inhibitor of canonical NFκB. Once liberated from IκBα, NFκB translocates to the nucleus where it drives the transcription of pro-survival genes as well as feedback antagonists. Two pro-survival NFκB target genes are A20 and FLIP which promote association of RIPK1 with cytoplasmic RIPK3, TNF-receptor-associated-death-domain (TRADD), FADD, caspase-8 and the NF-κB target FLIP to form the death-inducing signaling complex (DISC). FLIPL can hetrodimerize with Caspase-8 and facilitate the cleavage and degradation of CYLD, RIP1K and RIPK3. However, the DISC also enables homo-dimerization and catalytic activation of caspase-8, which activates caspase-3 and caspase-7 to induce apoptosis. When caspase-8 is deleted or inhibited, RIPK1 interacts with RIPK3, resulting in the formation of the necrosome, an interaction that can be inhibited by necrostatin 1 (nec-1). RIPK3 recruits and phosphorylates MLKL, leading to the formation of oligomers that translocate to the plasma membrane. Once at the plasma membrane, MLKL forms membrane-disrupting pores, regulating both Na+ and Ca2+ influx, resulting in membrane rupture. B. cIAPs also function as negative regulators of the non-cannonical NF-kB pathway. In resting cells, a complex encompassing cIAP1, cIAP2, TRAF2 and TRAF3 targets and degrades NIK. Upon ligation of TNFR1, the TRAF2-TRAF3-cIAP1/2 complex is recruited to the receptor, changing the substrate specificity from NIK to the components of the complex. This results in increased NIK levels, phosphorylation of IKKα and p100, proteolytic processing of p100 to p52, and translocation to the nucleus. When cIAPs are depleted the canonical NFκB pathway is inhibited whereas the non-canonical NFκB pathway is not. Under these conditions, the large (~2-MDa) ripoptosome is assembled and, similarly to complex IIa, can stimulate caspase-8-mediated apoptosis.

Automatic matches of the figure's words to Homo sapiens gene names (unchecked): MLKL, TRAF2, TRADD, RIPK1, CYLD, FADD, RIPK3, CASP8, CASP3, CASP7, TRAF3
